Pathway figure: Scheme of metabolic and regulatory relationship between Gpd1p and Pnc1p and regulatory roles of peroxisomes as stress-relief valves
Paper: Role of Pex21p for Piggyback Import of Gpd1p and Pnc1p into Peroxisomes of Saccharomyces cerevisiae. Daniel Effelsberg, et al. J Biol Chem. 2015 Oct 16;290(42):25333-25342. PMC4646183, F7

Caption: Scheme of metabolic and regulatory relationship between Gpd1p and Pnc1p and regulatory roles of peroxisomes as stress-relief valves. A, Gpd1p converts dihydroxyacetone phosphate and NADH into glycerol 3-phosphate and NAD+. The protein deacetylase Sir2p utilizes NAD+ as co-substrate. Hydrolysis of NAD+ by Sir2p results in the formation of nicotinamide and acetyl-ADP-ribose. Deacetylated histones trigger transcriptional gene silencing and lead to an elongated replicative life span. The nicotinamidase Pnc1p initiates the NAD+ salvage pathway by converting nicotinamide into nicotinic acid. Although high levels of NAD+ activate Sir2p, the breakdown product nicotinamide acts as a potent noncompetitive inhibitor of Sir2p. B, effects of hyperosmotic stress and stress relieve on the steady-state level of Pex21p, peroxisomal localization of Pnc1p and Gpd1p and modulation of the stress response.
